RAD23B: pathway-derived functional interactions
Reactome functional interaction network. Organism: Homo sapiens.

RAD23B acts on [catalysis, same complex, shared input] RPS27A, UBA52, UBB, UBC.
RAD23B is acted on by [activation] ACTB, ACTL6A, ACTR5, ACTR8, INO80, INO80B, INO80C, INO80D, INO80E, MCRS1, NFRKB, RUVBL1, TFPT, YY1.
RAD23B is acted on by [catalysis] RNF111.
RAD23B is acted on by [expression control] TAF1.
RAD23B is functionally linked, without direction, to [same complex, shared input] ATXN3, CCNH, CDK7, CETN2, CHD1L, CUL4A, CUL4B, DDB1, DDB2, ERCC2, ERCC3, GTF2H1, GTF2H2, GTF2H3, GTF2H4, GTF2H5, MNAT1, PARP1, RBX1, XPA, XPC.
RAD23B is functionally linked, without direction, to [same complex] AMFR, DERL1, NGLY1, PSMC1, SUMO1, SUMO2, SUMO3, UBXN1, VCP.
RAD23B is functionally linked, without direction, to [shared input] COPS2, COPS3, COPS4, COPS5, COPS6, COPS7A, COPS7B, COPS8, GPS1, UBE2N, UBE2V2.